OptFlux repository model iBT721: Other
Organism: Lactiplantibacillus plantarum WCFS1
2 reactions and 4 genes.

- H2O + Polyphosphate → 2 H + Phosphate in the cytosol. exopolyphosphatase (EC 3.6.1.11), encoded by lp_0841 or lp_0446 or lp_0843.
- ATP + Diphosphate → ADP + Inorganic triphosphate in the cytosol. polyphosphate kinase (EC 2.7.4.1), encoded by lp_0842.

Genes: lp_0841, lp_0446, lp_0843, lp_0842